Orthopoxvirus 39kDa core protein
KEGG ortholog K25974
Symbol: A4L

Pathways
- Virion - Orthopoxvirus (map03268)

Functional classification
- KEGG Orthology (KO) > Brite Hierarchies > Viral protein families > Viral proteins
- Viral proteins > dsDNA viruses > Poxviridae

References
- Ahn BY et al. Identification and expression of rpo19, a vaccinia virus gene encoding a 19-kilodalton DNA-dependent RNA polymerase subunit. J Virol 66:971-82 (1992) PMID:1731116
- Maa JS and Esteban M. Structural and functional studies of a 39,000-Mr immunodominant protein of vaccinia virus. J Virol 61:3910-9 (1987) PMID:3316708
